Organism: Homo sapiens
Source: CORUM
Cell line: CV-1 cells
Purification: two hybrid; coimmunoprecipitation
Reference: PMID 24907116

Subunits (2):
- NR3C2 (nuclear receptor subfamily 3 group C member 2): Mineralocorticoid receptor
- PPARGC1A (PPARG coactivator 1 alpha): Peroxisome proliferator-activated receptor gamma coactivator 1-alpha

Complex: NR3C2-PPARGC1A complex
Ligand-dependent formation of the NR3C2-PPARGC1A complex requires the presence of aldosterone or cortisol.
Synonyms: MR-PPARGC1A complex
Functions: nucleus; cellular response to hormone stimulus; positive regulation of DNA-templated transcription; response to mineralocorticoid
Drugs: Using luciferase reporter gene experiments in CV-1 cells, it was shown that the non-FDA approved drug aldosterone or cortisol increase the activity of the NR3C2-PPARGC1A complex (PMID: 24907116).
